LPGAT1 (Homo sapiens): relations recorded in Comparative Toxicogenomics Database
Pathway Commons computed the links between genes from records about chemicals. Many just mean that two genes share a chemical or a treatment in the cited papers.

LPGAT1 has its expression controlled by INS [PMID 28628672]; NOG [PMID 27188386].
LPGAT1 is affected by 17beta-estradiol [PMID 21185374, 32145629]; 2,3,7,8-tetrachlorodibenzodioxine [PMID 17101203, 20106945, 21632981, 32109520, 33387578]; 3-isobutyl-1-methyl-7H-xanthine [PMID 28628672]; CGP 52608 [PMID 28238834]; Resveratrol [PMID 23557933, 26667767]; aflatoxin B1 [PMID 27153756]; all-trans-retinoic acid [PMID 21934132]; aristolochic acid A [PMID 33212167]; benzo[a]pyrene [PMID 27901495]; benzo[a]pyrene diol epoxide I [PMID 19150397, 20018196]; bisphenol A [PMID 25047013, 29097150, 31601247]; bisphenol F [PMID 28628672]; calcitriol [PMID 16002434]; cisplatin [PMID 27594783]; cyclosporin A [PMID 20106945, 25562108, 27989131]; dexamethasone [PMID 28628672]; dorsomorphin [PMID 27188386]; entinostat [PMID 26272509, 27188386]; formaldehyde [PMID 23649840]; fulvestrant [PMID 31601247]; hydralazine [PMID 17183730]; hydrogen peroxide [PMID 20044591]; indometacin [PMID 28628672]; lipopolysaccharide [PMID 26667767]; mercury dichloride [PMID 27188386].
LPGAT1 is affected by methyl methanesulfonate [PMID 23649840]; methylmercury chloride [PMID 23179753, 26272509, 27188386, 28001369]; nickel atom [PMID 24768652]; paracetamol [PMID 21420995, 33387578]; quercetin [PMID 21632981]; thimerosal [PMID 27188386]; trichostatin A [PMID 24935251, 26272509]; urethane [PMID 28818685]; valproic acid [PMID 17183730, 23179753, 24383497, 26272509, 27188386, 28001369 and 2 more]; vorinostat [PMID 27188386].
LPGAT1 is in a complex with RORA.